Reaction: GDP + Acyl-CoA + phosphate = GTP + CoA + Carboxylic acid
Not balanced or not checked.
Compounds:
- GDP (MNXM1103285; chebi:58189), C10H12N5O11P2, charge -3, SMILES NC1=NC2=C(N=CN2[C@@H]2O[C@H](COP(=O)([O-])OP(=O)([O-])[O-])[C@@H](O)[C@H]2O)C(=O)N1
- Acyl-CoA (MNXM729261; seedM:cpd11611), C22H31N7O17P3S*, charge -4, SMILES [*]C(=O)SCCNC(=O)CCNC(=O)[C@H](O)C(C)(C)COP(=O)([O-])OP(=O)([O-])OC[C@H]1O[C@@H](N2C=NC3=C(N)N=CN=C32)[C@H](O)[C@@H]1OP(=O)([O-])[O-]
- phosphate (MNXM9; chebi:43474), HO4P, charge -2, SMILES [H]OP(=O)([O-])[O-]
- GTP (MNXM1103553; chebi:37565), C10H12N5O14P3, charge -4, SMILES NC1=NC2=C(N=CN2[C@@H]2O[C@H](COP(=O)([O-])OP(=O)([O-])OP(=O)([O-])[O-])[C@@H](O)[C@H]2O)C(=O)N1
- CoA (MNXM727276; chebi:57287), C21H32N7O16P3S, charge -4, SMILES CC(C)(COP(=O)([O-])OP(=O)([O-])OC[C@H]1O[C@@H](N2C=NC3=C2N=CN=C3N)[C@H](O)[C@@H]1OP(=O)([O-])[O-])[C@@H](O)C(=O)NCCC(=O)NCCS
- Carboxylic acid (MNXM739620; seedM:cpd00049), CHO2*, charge 0, SMILES [*]C(=O)O[H]

The same reaction in each source database:
- ModelSEED: CoA + GTP + Carboxylic acid = Phosphate + GDP + Acyl-CoA

Names: carboxylic acid:CoA ligase (GDP-forming)

Source identifiers: ModelSEED rxn39266
MetaNetX MNXR182862
